adenosylcob(III)alamin (cpd39653) in ModelSEED biochemistry

formula C72H100CoN18O17P, charge 0; SMILES CC1=C2[N]3[C@@H]4[C@H](CC(N)=O)[C@@]2(C)CCC(=O)NC[C@@H](C)OP(=O)([O-])O[C@H]2[C@@H](O)[C@H](O[C@@H]2CO)n2c[n+](c5cc(C)c(C)cc52)[Co-3]325([CH2][C@H]3O[C@@H](n6cnc7c(N)ncnc76)[C@H](O)[C@@H]3O)[N+]3=C1[C@@H](CCC(N)=O)C(C)(C)C3=CC1=[N+]2C(=C(C)C2=[N+]5[C@]4(C)[C@@](C)(CC(N)=O)[C@@H]2CCC(N)=O)[C@@](C)(CC(N)=O)[C@@H]1CCC(N)=O; InChIKey ZIHHMGTYZOSFRC-OUCXYWSSSA-L

Synonyms: AdoCbl; Coalpha-[alpha-(5,6-dimethylbenzimidazolyl)]-Cobeta-(5'-deoxy-5'-adenosyl)cobamide; Coalpha-[alpha-(5,6-dimethylbenzimidazolyl)]-Cobeta-adenosylcobamide; DBC coenzyme; cobamamida; cobamamidum; coenzyme B-12

ChEBI 18408

Formed in:
- alpha-Ribazole + Adenosylcobinamide-GDP <=> 2 H+ + GMP + adenosylcob(III)alamin (rxn49027)
- 2 ATP + 2 Vitamin B12r + Reduced electron-transferring flavoprotein <=> 3 H+ + 2 Triphosphate + 2 adenosylcob(III)alamin + oxidized [electron-transfer flavoprotein] (rxn49836)
- H2O + adenosylcobalamin 5'-phosphate <=> Phosphate + adenosylcob(III)alamin (rxn49953)
- 2 ATP + 2 H+ + 2 Vitamin B12r + Donor-H2 <=> 2 Triphosphate + Sulfur-Acceptors + 2 adenosylcob(III)alamin (rxn53470)
- ATP + cob(I)alamin-[corrinoid adenosyltransferase] <=> Triphosphate + adenosylcob(III)alamin + apo-[corrinoid adenosyltransferase] (rxn54161)
- 2 H2O + 2 ATP + 2 Vitamin B12r + Reduced electron-transferring flavoprotein <=> 2 Phosphate + 2 PPi + 3 H+ + 2 adenosylcob(III)alamin + oxidized [electron-transfer flavoprotein] (rxn56177)
Consumed in:
- GSH + adenosylcob(III)alamin + apo-[alkylcobalamin reductase] <=> H+ + S-adenosylglutathione + cob(I)alamin-[alkylcobalamin reductase] (rxn55405)